Interleukin-37 receptor-ligand complex
Organism: Homo sapiens
Complex Portal accession: CPX-10344
Also called: IL1RP1-IL1RRP-IL1R8 complex; IL1H4-IL1RRP-SIGIRR complex; IL1F7-IL1RRP-SIGIRR complex; FIL1Z-IL1RRP-TIR8 complex
Assembly: Heterotrimer

Anti-inflammatory cytokine-receptor complex that curbs inflammation and modulates metabolic pathways. Abrogates the protective effects of trained immunity, pertaining to the memory associated with innate immunity.

Properties: IL37 binds to IL-18RA1, with about 50 times lower affinity than IL18 leading to the recruitment of the decoy receptor SIGIRR. The subsequent preferential binding of MYD88 (Q99836) TIRb domain of SIGIRR rather than the TIR domain of IL18RA1 blocks the IL18 inflammatory pathway IL37 exists in five isoforms (a-e), of which the longest form IL37B is the best characterised. It is thought that proteolytic processing of the N-terminal of precursor IL37 may lead to cytokine activation.

Gene Ontology: receptor complex (GO:0043235); cytokine activity (GO:0005125); negative regulation of inflammatory response (GO:0050728)

Components:
- IL18R1 processed chain (Interleukin-18 receptor 1, UniProt Q13478-PRO_0000015448), 1 copy
- SIGIRR processed chain (Single Ig IL-1-related receptor, UniProt Q6IA17-PRO_0000099065), 1 copy
- IL37 (Interleukin-37, UniProt Q9NZH6-1), 1 copy

Evidence: biological system reconstruction evidence based on inference from background scientific knowledge used in manual assertion (ECO:0005547)
References: PMID 30819901, PMID 28783685, PMID 33826894, PMID 27060871, PMID 39126010, PMID 20935647